Reaction: S-adenosyl-L-methionine:catechol O-methyltransferase
KEGG reaction R00827

Equation
S-Adenosyl-L-methionine + Catechol <=> S-Adenosyl-L-homocysteine + o-Methoxyphenol

Compounds
- S-Adenosyl-L-methionine (C00019, C15H22N6O5S)
- S-Adenosyl-L-homocysteine (C00021, C14H20N6O5S)
- Catechol (C00090, C6H6O2)
- o-Methoxyphenol (C01502, C7H8O2)

Substrate-product pairs
- S-Adenosyl-L-methionine / S-Adenosyl-L-homocysteine (RC00003)
- Catechol / o-Methoxyphenol (RC00392)

Enzymes
- catechol O-methyltransferase (EC 2.1.1.6)

Cross-references
- RHEA: 72246
